# The Soybean Glycinin-derived Pore-forming Peptide (SGPP) Family (TC 1.C.121)

Transporter Classification Database family. Class 1: Channels/Pores; subclass 1.C: Pore-Forming Toxins (Proteins and Peptides).

Xiang et al. 2016 developed a methodology based on mechanistic evaluation of peptide-lipid bilayer interactions to identify antimicrobial peptides (AMPs) from soy proteins, a methodology that is also applicable for identification of AMPs from other proteins. Initial screening of peptide segments from soy glycinin (11S) and soy beta-conglycinin (7S) subunits, seed storage proteins accumulated during seed development and hydrolyzed after germination to provide a carbon and nitrogen source for the developing seedling, was based on their hydrophobicity, hydrophobic moment and net charge. Balance between hydrophilic and hydrophobic interactions is necessary for pore formation. High hydrophobicity decreases the peptide solubility in aqueous phase whereas high hydrophilicity limits binding of the peptide to the bilayer. Out of several candidates chosen from the initial screening, two peptides satisfied the criteria for antimicrobial activity, viz. (i) lipid-peptide binding in surface state and (ii) pore formation in transmembrane state of the aggregate. Their antimicrobial activity against Listeria monocytogenes and Escherichia coli was demonstrated. The two peptides are: 7a16 (FQTLFKNQYGHVRVLQRFNK) from the β-conglycinin α-chain (P11827) and G5466 (VFKTHHNAVSSYIKDVFRVI) from the glycinin A3 subunit (glycinin B4 subunit). Both peptides are of 20 aas and span themembrane once, forming an oligomeric (tetrameric?) pore (Xiang et al. 2016).